A KEGG ortholog group

Functional classification:
KEGG Orthology (KO) > Brite Hierarchies > Protein families: genetic information processing > Proteasome
Proteasome > Prokaryotic proteasome > Bacterial regulatory particles

Name of this ortholog: proteasome accessory factor C
KEGG ortholog K13573
Symbol: pafC

Genes in model organisms:
Mycobacterium tuberculosis H37Rv: pafC

Cross-references:
COG: COG2378

References:
Festa RA et al. Characterization of the proteasome accessory factor (paf) operon in Mycobacterium tuberculosis. J Bacteriol 189:3044-50 (2007) PMID:17277063
